Reaction: a 6-phosphogluco-3-phosphogluco-amylopectin + H2O = an exposed unphosphorylated, unbranched malto-oligosaccharide tail on amylopectin + phosphate
Not balanced or not checked.

The same reaction in each source database:
- ModelSEED: H2O + 6-Phosphoglc-3-Phosphoglc-Amylopectins = Phosphate + CPD-13198

Names: RXN-12277.c
EC numbers: 3.1.3.-
Source identifiers: ModelSEED rxn22738
MetaNetX MNXR176355
